# (R)-mandelonitrile lyase
KEGG ortholog K08248
Symbol: MDL3
EC: 4.1.2.10

## Reactions catalysed
- Cyanohydrin <=> Cyanide ion + Aldehyde (R01409)
- Mandelonitrile <=> Hydrogen cyanide + Benzaldehyde (R01767)
- Cyanohydrin <=> Ketone + Cyanide ion (R02811)

## Pathways
- Cyanoamino acid metabolism (map00460)
- Metabolic pathways (map01100)
- Biosynthesis of secondary metabolites (map01110)

## Functional classification
- Enzymes > 4. Lyases > 4.1  Carbon-carbon lyases > 4.1.2  Aldehyde-lyases > 4.1.2.10  (R)-mandelonitrile lyase

## Genes in model organisms
- Arabidopsis thaliana (thale cress): AT1G73050
- Oryza sativa japonica (Japanese rice): 9266710

## Cross-references
- GO: 0046593

## References
- Hu Z and Poulton JE. Sequencing, genomic organization, and preliminary promoter analysis of a black cherry (R)-(+)-mandelonitrile lyase gene. Plant Physiol 115:1359-69 (1997) PMID:9414550
